Reaction: ergothioneine (thione form) (MNXM1092957) + Acceptor (MNXM8975) + H2O (WATER) = 2-sulfenohercynine (MNXM1100614) + Reduced acceptor (MNXM1102419)
Not balanced or not checked.

The same reaction in each source database:
- KEGG: 2-(Hydroxysulfanyl)hercynine + Reduced acceptor <=> Ergothioneine + Acceptor + H2O

Names: hercynylcysteine S-oxide lyase
EC numbers: 4.4.1.36 (hercynylcysteine S-oxide lyase)
Source identifiers: KEGG R11865
MetaNetX MNXR163512
